Caption: Mechanism of the antimalarial activity of the choline analog T3. This representative bis-quaternary ammonium compound is thought to enter the infected erythrocyte through the new permeation pathway or another (unknown) mechanism (represented by the question mark near the RBC membrane). This choline analog is then taken up into the intraerythrocytic parasite via an organic cation transporter present on the parasite plasma membrane. This perturbs choline uptake from the host cell compartment, thus disrupting the synthesis of the predominant membrane lipid, phosphatidylcholine. Additional effects on phosphatidylcholine biosynthesis enzymes have also been proposed []. T3 and other biscationic compounds also accumulate within the parasite, mostly in the digestive vacuole (DV, yellow) where they bind heme (ferriprotoporphyrin IX). This heme interaction has also been hypothesized to contribute to their antiplasmodial activity []. These compounds, therefore, might have multiple sites of action within the parasite. CCT, phosphocholine cytidylyltransferase; CDP, cytidine diphosphate; CK, choline kinase; CPT, choline phosphate transferase; Hz, hemozoin; P, phosphate; RBC, red blood cell.
Paper: Recent highlights in antimalarial drug resistance and chemotherapy research. David A. Fidock, et al. Trends Parasitol. ;24(12):537-544. PMC2718548, F1
Pathway figure: Mechanism of the antimalarial activity of the choline analog T3
